Diquat
Homo sapiens, Comparative Toxicogenomics Database, MeSH D004178

Diquat results in increased expression of mRNA:
- ADM, ADORA2B, AKR1B10, AKR1C1, AKR1C2, ANKRD1, ATF3, CLIP4, DKK1, DUSP1, ELL2, GADD45A, GCLM, HMOX1, HSPA1A, HSPA1B, HSPA6, JUN, KYNU, MAP2, NQO1, PPIF, PPP1R15A, RASGEF1B, RGS20, RGS4, RND3, SAT1, SERPINB8, SERPINE1, SLC7A11, SPINK1, SRXN1, STC2, TRIM16, TXNRD1, UPP1, ZFAND2A (PMID 21172416)

Diquat results in increased expression of protein:
- ATG5, BAX, GCLC, GCLM, GSS, MAP1LC3B, MAP1LC3B2, SLC39A14, SLC3A2, VDAC2 (PMID 38128689)
- HMOX1, NQO1 (PMID 21172416)

Diquat results in decreased expression of protein:
- ACSL1, ACSL4, FTH1, FTL, HMOX1, MFN2, OPA1, PCBP1, PCBP2, STEAP3, TFRC (PMID 38128689)

Diquat results in increased cleavage of protein:
- CASP3, CASP9, GSDME (PMID 38128689)
- PARP1 (PMID 25693864)

Diquat results in increased activity of protein:
- HMOX1, NQO1 (PMID 21172416)
- G6PD (PMID 28108222)
- NFE2L2 (PMID 20143881)

Diquat results in decreased localization of protein:
- SOX17 (PMID 24154490)

Interactions in context:
- Deferoxamine inhibits the reaction [Diquat results in increased cleavage of CASP3 protein] (PMID 38128689)
- Glutathione inhibits the reaction [Diquat results in increased cleavage of CASP3 protein] (PMID 38128689)
- GPX4 protein inhibits the reaction [Diquat results in increased cleavage of CASP3 protein] (PMID 15496407)
- CAT protein inhibits the reaction [[POR protein results in increased metabolism of Diquat] which results in increased abundance of Hydrogen Peroxide] (PMID 21215309)
- Chloroquine inhibits the reaction [Diquat results in decreased expression of and results in increased degradation of FTH1 protein] (PMID 38128689)
- Diquat results in decreased expression of and results in increased degradation of FTH1 protein (PMID 38128689)
- FTH1 protein promotes the reaction [Diquat results in increased cleavage of GSDME protein] (PMID 38128689)
- MAP1LC3B protein promotes the reaction [Diquat results in decreased expression of and results in increased degradation of FTH1 protein] (PMID 38128689)
- MAP1LC3B protein promotes the reaction [Diquat results in decreased expression of FTH1 protein] (PMID 38128689)
- GPX4 protein inhibits the reaction [Diquat results in increased activity of GPT protein] (PMID 15496407)
- GPX4 protein alternative form results in decreased susceptibility to Diquat (PMID 19744930)
- Deferoxamine inhibits the reaction [Diquat results in increased cleavage of GSDME protein] (PMID 38128689)
- Glutathione inhibits the reaction [Diquat results in increased cleavage of GSDME protein] (PMID 38128689)
- Diquat results in increased lipidation of and results in increased localization of MAP1LC3B protein (PMID 38128689)
- diphenyleneiodonium inhibits the reaction [[POR protein results in increased metabolism of Diquat] which results in increased abundance of Hydrogen Peroxide] (PMID 21215309)
- diphenyleneiodonium inhibits the reaction [[POR protein results in increased metabolism of Diquat] which results in increased abundance of Superoxides] (PMID 21215309)
- diphenyleneiodonium inhibits the reaction [[POR protein results in increased metabolism of Diquat] which results in increased metabolism of NADP] (PMID 21215309)
- diphenyleneiodonium inhibits the reaction [[POR protein results in increased metabolism of Diquat] which results in increased metabolism of Oxygen] (PMID 21215309)
- [Iron co-treated with POR protein] results in increased metabolism of Diquat (PMID 21215309)
- [[Iron co-treated with POR protein] results in increased metabolism of Diquat] which results in increased abundance of Hydroxyl Radical (PMID 21215309)
- NADP promotes the reaction [[POR protein results in increased metabolism of Diquat] which results in increased metabolism of Oxygen] (PMID 21215309)
- POR protein results in increased metabolism of Diquat (PMID 21215309)
- [POR protein results in increased metabolism of Diquat] which results in increased abundance of Hydrogen Peroxide (PMID 21215309)
- [POR protein results in increased metabolism of Diquat] which results in increased abundance of Hydroxyl Radical (PMID 21215309)
- [POR protein results in increased metabolism of Diquat] which results in increased abundance of Superoxides (PMID 21215309)
- [POR protein results in increased metabolism of Diquat] which results in increased metabolism of NADP (PMID 21215309)
- [POR protein results in increased metabolism of Diquat] which results in increased metabolism of Oxygen (PMID 21215309)

Effects on cell and tissue processes:
- Diquat results in increased cellular response to DNA damage stimulus, in HCT116 Cells (PMID 19591892)
- Diquat affects establishment of mitochondrion localization, in Neuroepithelial Cells, Cell Line, Tumor (PMID 25693864)
- Diquat results in decreased lactate biosynthetic process, in Kidney Tubules, Proximal, Cell Line, Transformed (PMID 25536518)
- Diquat results in increased lactate biosynthetic process, in HT29 Cells (PMID 28108222)
- Oxygen deficiency inhibits the reaction [Diquat results in decreased lactate biosynthetic process], in Kidney Tubules, Proximal, Cell Line, Transformed (PMID 25536518)
- Diquat results in increased malic enzyme activity, in HT29 Cells (PMID 28108222)
- [Glucose deficiency co-treated with Diquat] results in increased malic enzyme activity, in HT29 Cells (PMID 28108222)
- Diquat affects NAD biosynthetic process, in HT29 Cells (PMID 28108222)
- Glucose affects the reaction [Diquat affects NAD biosynthetic process], in HT29 Cells (PMID 28108222)
- Glucose affects the reaction [Succinic Acid promotes the reaction [Diquat affects NAD biosynthetic process]], in HT29 Cells (PMID 28108222)
- Succinic Acid promotes the reaction [Diquat affects NAD biosynthetic process], in HT29 Cells (PMID 28108222)
- Diquat results in increased negative regulation of mitochondrial membrane potential, in Kidney Cortex, Kidney Tubules, Proximal, Epithelial Cells, Cell Line, Mitochondria (PMID 38128689)
- Glutathione inhibits the reaction [Diquat results in increased negative regulation of mitochondrial membrane potential], in Kidney Cortex, Kidney Tubules, Proximal, Epithelial Cells, Cell Line, Mitochondria (PMID 38128689)
- Diquat results in increased positive regulation of autophagy (PMID 25693864)
- [MAP1LC3B protein results in increased positive regulation of autophagy] promotes the reaction [Diquat results in decreased expression of and results in increased degradation of FTH1 protein], in Kidney Cortex, Kidney Tubules, Proximal, Epithelial Cells, Cell Line (PMID 38128689)
- Acetylcysteine inhibits the reaction [Diquat results in increased positive regulation of cell death], in Neuroepithelial Cells, Cell Line, Tumor (PMID 25693864)
- Diquat results in increased positive regulation of cell death, in Neuroepithelial Cells, Cell Line, Tumor (PMID 25693864)
- Diquat results in increased positive regulation of cell death, in Neural Stem Cells, Cell Line (PMID 25693864)
- necrostatin-1 inhibits the reaction [Diquat results in increased positive regulation of cell death], in Neuroepithelial Cells, Cell Line, Tumor (PMID 25693864)
- Diquat results in decreased positive regulation of mitochondrial electron transport, NADH to ubiquinone, in Neuroepithelial Cells, Cell Line, Tumor, Mitochondria (PMID 25693864)
- Diquat results in decreased positive regulation of mitochondrial membrane potential (PMID 25693864)
- Diquat results in increased positive regulation of necrotic cell death, in Kidney Cortex, Kidney Tubules, Proximal, Epithelial Cells, Cell Line (PMID 38128689)
- Glutathione inhibits the reaction [Diquat results in increased positive regulation of necrotic cell death], in Kidney Cortex, Kidney Tubules, Proximal, Epithelial Cells, Cell Line, Mitochondria (PMID 38128689)
- Iron promotes the reaction [Diquat results in increased positive regulation of necrotic cell death], in Kidney Cortex, Kidney Tubules, Proximal, Epithelial Cells, Cell Line (PMID 38128689)
- MAP1LC3B protein promotes the reaction [Diquat results in increased positive regulation of necrotic cell death], in Kidney Cortex, Kidney Tubules, Proximal, Epithelial Cells, Cell Line (PMID 38128689)
- Diquat results in decreased positive regulation of protein import into nucleus, in Pluripotent Stem Cells, Cells, Cultured (PMID 24154490)
- [CASP3 protein modified form results in increased cleavage of GSDME protein] promotes the reaction [Diquat results in increased positive regulation of pyroptosis], in Kidney Cortex, Kidney Tubules, Proximal, Epithelial Cells, Cell Line (PMID 38128689)
- Diquat results in increased positive regulation of pyroptosis, in Kidney Cortex, Kidney Tubules, Proximal, Epithelial Cells, Cell Line (PMID 38128689)
- [Diquat results in increased positive regulation of reactive oxygen species biosynthetic process] promotes the reaction [GSDME protein results in increased positive regulation of pyroptosis], in Kidney Cortex, Kidney Tubules, Proximal, Epithelial Cells, Cell Line (PMID 38128689)
- GSDME protein promotes the reaction [Diquat results in increased positive regulation of pyroptosis], in Kidney Cortex, Kidney Tubules, Proximal, Epithelial Cells, Cell Line (PMID 38128689)
- Diquat results in increased positive regulation of reactive oxygen species biosynthetic process, in Neuroepithelial Cells, Cell Line, Tumor (PMID 25693864)
- Diquat results in increased positive regulation of reactive oxygen species biosynthetic process, in Kidney Cortex, Kidney Tubules, Proximal, Epithelial Cells, Cell Line, Mitochondria (PMID 38128689)
- FTH1 protein promotes the reaction [Diquat results in increased positive regulation of reactive oxygen species biosynthetic process], in Kidney Cortex, Kidney Tubules, Proximal, Epithelial Cells, Cell Line, Mitochondria (PMID 38128689)
- Glutathione inhibits the reaction [Diquat results in increased positive regulation of reactive oxygen species biosynthetic process], in Kidney Cortex, Kidney Tubules, Proximal, Epithelial Cells, Cell Line, Mitochondria (PMID 38128689)
- Diquat results in increased pyruvate biosynthetic process, in HT29 Cells (PMID 28108222)
